MNXR205977: reaction in the MetaNetX namespace

Reaction: sn-glycero-3-phospho-(1'-rac-glycerol) + 2 H(+) + octadecanoate = 1-Stearoylglycerophosphoglycerol + H2O
Mass and charge balanced.

The same reaction in each source database:
- VMH LPLIPAL1G180: Water + 1-Acyl-sn-glycero-3-phosphoglycerol (n-C18:0) => h + octadecanoate (n-C18:0) + Glycerophosphoglycerol
